Compound: Gradolide
KEGG compound C09468

Properties
Formula: C25H34O7
Exact mass: 446.2305
Mol weight: 446.53

Classification
Phytochemical compounds > Terpenoids > Sesquiterpenoids (C15) > Guaianolide

Cross-references
CAS: 68852-48-2
PubChem: 11659
ChEBI: 5529
KNApSAcK: C00003294
J-GLOBAL: J22.815J
